Card11: innate immunity interactions
Curated in InnateDB. Organism: Mus musculus.

BCL10 interacts with Card11 (physical association). anti tag coimmunoprecipitation, kidney cell line, PMID 18625728
Card11 physically associates with Card11 (physical association). anti tag coimmunoprecipitation, kidney cell line, PMID 18625728; pull down, kidney cell line, PMID 18625728
Complex of 3 interactors (physical association). coimmunoprecipitation, T cell, spleen, PMID 18227156
Complex of 4 interactors (physical association). coimmunoprecipitation, T cell, spleen, PMID 18227156
Complex of 5 interactors (physical association). coimmunoprecipitation, T cell, spleen, PMID 18227156
Map3k7 physically interacts with Card11 (physical interaction). anti tag coimmunoprecipitation, lymphocyte, bursa of Fabricius, PMID 16301747; coimmunoprecipitation, spleen, PMID 16301747
Traf6 interacts with Card11 (physical association). anti tag coimmunoprecipitation, kidney cell line, PMID 18625728